Oxoglutarate dehydrogenase complex

Organism: Homo sapiens
Cofactors: Thiamine pyrophosphate, Lipoamide, 2 FAD

Reactions catalysed
Oxoglutaric acid + NAD + Coenzyme A => Succinyl-CoA + NADH + Hydrogen Ion + Carbon dioxide
Oxoadipic acid + Coenzyme A => Glutaryl-CoA + Carbon dioxide
Oxoadipic acid + Coenzyme A + NAD => Glutaryl-CoA + NADH + Carbon dioxide

Subunits
Probable 2-oxoglutarate dehydrogenase E1 component DHKTD1, mitochondrial (DHTKD1, UniProt Q96HY7), EC 1.2.4.2. The 2-oxoglutarate dehydrogenase complex catalyzes the overall conversion of 2-oxoglutarate to succinyl-CoA and CO(2). It contains multiple copies of three enzymatic components: 2-oxoglutarate dehydrogenase (E1), dihydrolipoamide succinyltransferase (E2) and lipoamide dehydrogenase (E3) (By similarity).
Dihydrolipoyllysine-residue succinyltransferase component of 2-oxoglutarate dehydrogenase complex, mitochondrial (DLST, UniProt P36957), EC 2.3.1.61. The 2-oxoglutarate dehydrogenase complex catalyzes the overall conversion of 2-oxoglutarate to succinyl-CoA and CO(2). It contains multiple copies of 3 enzymatic components: 2-oxoglutarate dehydrogenase (E1), dihydrolipoamide succinyltransferase (E2) and lipoamide dehydrogenase (E3).
Dihydrolipoyl dehydrogenase, mitochondrial (DLD, UniProt P09622), 2 copies, EC 1.8.1.4. Lipoamide dehydrogenase is a component of the glycine cleavage system as well as of the alpha-ketoacid dehydrogenase complexes. Involved in the hyperactivation of spermatazoa during capacitation and in the spermatazoal acrosome reaction.